Pathway figure: Cytoskeleton and exosomes in pyroptosis
Paper: Organelles and cancer cell pyroptosis: overview and perspectives. AnPeng Qiu, et al. Cell Death Dis. 2026 Dec;17(1). PMC12847922, F6
Candidate Homo sapiens genes, from OCR of the figure and alias matching: NINJ1, HDAC6, MAPK4, GSDMD, HMGB1, TLR4, NEK7, ACLY

Caption: In pyroptosis, various components of the cytoskeleton are damaged under mechanical stress and osmotic pressure. During this process, physiological events such as Ca²⁺ influx and calpain-mediated cleavage of intermediate filaments occur. The MTOC plays a crucial role in assembling the inflammasome and activating its maximum activity, a process regulated and catalyzed by various enzymes, including MAPK4, HDAC6, NEK7, and ACLY. Successful assembly of the inflammasome further activates caspase-1, which cleaves GSDMD, thereby activating the pyroptosis through NF-κB pathway. As part of the cytoskeleton, septin is capable of mediating pyroptosis characterized by PMR by regulating the activity of GSDMD and NINJ1. Exosomes play a key role in the spread of pyroptosis, which is closely related to changes in their contents. Pyroptotic exosomes carry GSDMD, transferring it to neighboring cells and causing a wider range of pyroptosis; they can also carry related RNA and DNA, regulating various inflammatory pathways to trigger downstream inflammatory responses. The cargo of exosomes during this interaction includes but is not limited to DAMPs (such as HMGB1), caspase-1, IL-18, IL-1β, LPS, ATP, and PD-L1
